Class: voltage-gated ion channel

Ligands:
Approved drug: halothane (activator; pIC50 3.7; human; PMID 10839924)
Approved drug: quinidine (channel blocker; human; PMID 14985088)
clofilium (channel blocker; pIC50 4.6; mouse; PMID 11560934)

Target: K2P5.1
Family: Two-pore domain potassium channels  (K2P)
Genes: human KCNK5; mouse Kcnk5; rat Kcnk5